Data on one enzyme class from the literature (BRENDA)

Rabe, P.; Rinkel, J.; Nubbemeyer, B.; Kollner, T.G.; Chen, F.; Dickschat, J.S. Terpene cyclases from social amoebae (2016), Angew. Chem. Int. Ed. Engl., 55, 15420-15423.
Organisms: Dictyostelium discoideum
Substrates and products: (2E,6E)-farnesyl diphosphate -> (3S)-(+)-asterisca-2(9),6-diene + diphosphate (the enzyme is specific for (2E,6E)-farnesyl diphosphate. No activity with geranyl diphosphate or geranylgeranyl diphosphate; product: (3S)-(+)-asterisca-2(9),6-diene i.e. (4S,7Z)-2,2,4,7-tetramethyl-2,3,4,5,6,9-hexahydro-1H-cyclopenta[8]annulene)
Cloning: expressed in Escherichia coli

Chen, X.; Kollner, T.G.; Jia, Q.; Norris, A.; Santhanam, B.; Rabe, P.; Dickschat, J.S.; Shaulsky, G.; Gershenzon, J.; Chen, F. Terpene synthase genes in eukaryotes beyond plants and fungi: occurrence in social amoebae (2016), Proc. Natl. Acad. Sci. USA, 113, 12132-12137.
Organisms: Dictyostelium discoideum
Natural substrates and products: (2E,6E)-farnesyl diphosphate -> (3S)-(+)-asterisca-2(9),6-diene + diphosphate
Substrates and products: (2E,6E)-farnesyl diphosphate -> (3S)-(+)-asterisca-2(9),6-diene + diphosphate (the enzyme is specific for (2E,6E)-farnesyl diphosphate; product: (3S)-(+)-asterisca-2(9),6-diene i.e. (4S,7Z)-2,2,4,7-tetramethyl-2,3,4,5,6,9-hexahydro-1H-cyclopenta[8]annulene)
Function: physiological function (one possible function of volatile terpenes emitted from Dictyostelium discoideum is to attract other organisms to facilitate spore dispersal, resembling the function of volatile terpenes from the fruiting bodies of fungi)
Expression: down-regulated (terpene synthase genes of Dictyostelium discoideum are expressed at different times during multicellular development. during culmination (from 18 to 24 h), DdTPS2 level decreases); up-regulated (terpene synthase genes of Dictyostelium discoideum are expressed at different times during multicellular development. As Dictyostelium discoideum begins to starve (0 h), mRNA of DdTPS2 is present at detectable but low levels. The mRNA abundance increases during development. At the time of slug formation (approximately 16 h), DdTPS2 mRNA reaches its highest abundance)
Cloning: heterologously expressed in Escherichia coli

Enzyme: EC 4.2.3.161: (3S)-(+)-asterisca-2(9),6-diene synthase.
Rabe 2016, Protein: TPS2 (Q7KWU0)
Rabe 2016, Names used: TPS2
Chen 2016, Protein: TPS2 (Q7KWU0)
Chen 2016, Names used: TPS2